# Oxidative Phosphorylation Deficiencies
Organism: Homo sapiens
Source: DisGeNet, disease

Members (9):
- FOXRED1, MGME1, MPV17, NOL3, NOS2, NUBPL, POLG, SCO1, SOD2